Pathway figure: TNFR2-mediated activation of the noncanonical NFKB signaling pathway
Paper: The Role of TNF-α in Ischemic Stroke. Renata Kołodziejska, et al. Int J Mol Sci. 2026 Feb;27(3). PMC12898744, F2
Possible Homo sapiens genes, matched automatically to the figure's text: RELB, TNF, TRAF3, TRAF2

Caption: TNFR2-mediated activation of the noncanonical NF-κB signaling pathway.The engagement of tumor necrosis factor receptor 2 (TNFR2) initiates a signaling cascade that converges on the noncanonical NF-κB pathway, a pathway shared by selected members of the TNF receptor superfamily. This pathway is critically dependent on NF-κB–inducing kinase (NIK), which drives phosphorylation-dependent processing of the p100 precursor into p52. The resulting p52/RelB heterodimers translocate to the nucleus, where they regulate gene expression associated with cell survival, differentiation, and tissue repair. Abbreviations: cIAP1/2—cellular inhibitor of apoptosis protein 1 and 2; IKKα—inhibitor of nuclear factor κB kinase subunit alpha; NF-κB—nuclear factor kappa-light-chain-enhancer of activated B cells; NIK—NF-κB-inducing kinase; p52—NF-κB subunit p52; p100—NF-κB subunit p100; RelB—v-rel avian reticuloendotheliosis viral oncogene homolog B; TNF—tumor necrosis factor; TNFR1—tumor necrosis factor receptor 2; TRAF2/3—TNF receptor-associated factor 2 and 3
